Relations of Homo sapiens RNASE9 in Comparative Toxicogenomics Database, through Pathway Commons
Gene-to-gene relations here were derived automatically, often by joining two papers through a shared chemical. They need not mean that one gene acts on the other.

RNASE9 is affected by Arsenic [PMID 25304211]; CGP 52608 [PMID 28238834]; aflatoxin B1 [PMID 27153756]; benzo[a]pyrene [PMID 22316170, 27901495]; cadmium atom [PMID 35301059].
RNASE9 is in a complex with RORA.